MIBiG BGC0000648: carotenoid

Organism: Myxococcus xanthus (NCBI taxon 34)
Biosynthetic class: terpene
Locus: Z21955.2
Annotation: completeness unknown, quality questionable.

Compounds
- carotenoid: C46H90O6, 738.6737 Da; SMILES C[C@H](CCCCC(C)CCC[C@@H](C)CCCC(C)CCC=C(C)C)CCC[C@H](C)CCC[C@H](C)CCCC(C)(C)O[C@@H]1[C@@H]([C@H]([C@@H]([C@H](O1)CO)O)O)O; database ids pubchem:446841

Genes, in cluster order
- ORF1 (CAA79955.1): geranylgeranyl pyrophosphate synthetase. predicted role: biosynthetic, additional
- ORF2 (CAA79956.1). predicted role: biosynthetic, additional
- ORF3 (CAA79957.1): phytoene synthetase. predicted role: biosynthetic; domains phytoene_synt
- ORF4 (CAA79958.1): hydroxyneurosporene dehydrogenase. predicted role: biosynthetic, additional; domains DAO
- ORF5 (CAA79959.1): neurosporene hydroxylase
- ORF6 (CAA79960.1)
- ORF7 (CAA79961.1)
- ORF8 (CAA79962.1)
- ORF9 (CAA79963.1)
- carA (CAA79964.1): transcriptional repressor of the light-inducible carB operon
- carH (CAA79965.2): CarH protein

References: PMID 7588751, PMID 11748235, PMID 11914353, PMID 18315685